Transport of fatty acids

Organism: Homo sapiens
Source: Reactome R-HSA-804914; GO: long-chain fatty acid transport (GO:0015909)

Long chain fatty acids (LCFAs) are involved in many cellular functions. They can be used as an important source of energy by skeletal muscle and heart tissues. Also, they are used in the production of hormones which can regulate inflammation, blood pressure, the clotting process, blood lipid levels and the immune response. Fatty acid transporter proteins (FATPs) are a family of proteins which mediate fatty acid uptake into cells when overexpressed. FATPs also possess enzymatic activity, the details of which are captured elsewhere. There are 6 human genes of the SLC27A family which encode for FATP1-6 (Stahl A, 2004; Gimeno RE, 2007). To date, only FATP1, 4 and 6 have demonstrable transporter function. Fatty acids with carbon chain lengths of more than 10 are the most likely substrates for these transporters.
PMID: 17495600, 12856180

Parent pathway: Transport of vitamins, nucleosides, and related molecules

Steps (the source gives no order):

1. LCNs bind lipids
LCNs + lipid -> LCNs:lipids
Takes place in: extracellular region
Lipocalins (LCNs) are a family of extracellular proteins that are implicated in the transport of small hydrophobic molecules such as lipids, retinoids, steroids and bilins (Grzyb et al. 2006). The family members differ in amino acid sequence but they share a highly conserved beta-barrel structure comprised of an eight-stranded anti-parallel beta-sheet. This structure forms a ligand-binding pocket that is responsible for binding and transporting lipids and other small hydrophobic molecules (Flower et al. 1993). LCNs have been associated with many biological processes such as immune response, prostaglandin synthesis, retinoid binding and cancer cell interactions. Lipocalins 1, 9, 12, and 15 (LCN1, 9, 12 and 15) are all able to transport different types of hydrophobic molecules.
Apolipoprotein D (APOD) is a 29-kDa glycoprotein that is primarily associated with high density lipoproteins (HDLs) in human plasma (Drayna et al. 1986, Yang et al. 1994). It is an atypical apolipoprotein and, based on its primary structure, it is predicted to be a member of the lipocalin family. Lipocalins adopt a tertiary beta-barrel structure and transport small hydrophobic ligands. Although APOD can bind cholesterol, progesterone, pregnenolone, bilirubin and arachidonic acid, it is unclear if any, or all of these, represent its physiological ligands (Perdomo et al. 2010). APOD's role in lipid metabolism could have implication in atherosclerosis and ageing (Perdomo & Dong 2009).
Where:
  LCNs = any of LCN1, LCN12, APOD dimer, LCN15, LCN9
  APOD dimer = complex of 2 APOD
  LCNs:lipids = complex of LCNs, lipid
PMID: 3453108, 19946382, 7684291, 7918467, 20124557, 16504339

2. SLC27A1,4,6 transport LCFAs from extracellular region to cytosol
Long chain fatty acids [extracellular region] -> Long chain fatty acids [cytosol]
Catalyst: SLC27A1,4,6 [plasma membrane], fatty acid transmembrane transporter activity
The SLC27 gene family code for fatty acid transporter proteins (FATPs). Of the six FATPs characterized, only three have been shown to mediate the influx of long chain fatty acids (LCFAs) into cells; FATP1, 4 and 6. They have been shown to transport the prototypical LCFA oleic acid (OLEA) but are believed to be able to transport LCFAs with chain lengths longer than 10 carbons. FATP1 is highly expressed in adipose tissue and muscle (Hatch GM et al, 2002). FATP4 is the major intestinal LCFA transporter (Fitscher BA et al, 1998; Stahl A et al, 1999). FATP6 is localized to cardiac myocytes (Gimeno RE et al, 2003).
Where:
  Long chain fatty acids = any of OLEA, DDCX, MYSA, PALM, AA, DECA, LGCA, LINA, stearic acid
  OLEA = oleate
  DDCX = dodecanoate
  MYSA = tetradecanoic acid
  PALM = hexadecanoate
  AA = icosanoic acid
  DECA = decanoate
  LGCA = tetracosanoic acid
  LINA = linoleic acid
  stearic acid = magnesium distearate
  SLC27A1,4,6 = any of SLC27A1, SLC27A4, SLC27A6
PMID: 12556534, 9878842, 10518211, 12235169

Genes (8): APOD, LCN1, LCN12, LCN15, LCN9, SLC27A1, SLC27A4, SLC27A6